(R)-lactate fermentation to propanoate II (acrylate pathway)

Source: MetaCyc pathway diagram

Identifier: PWY-5494

Processes:
1. (R)-lactoyl-CoA <=> H2O + acryloyl-CoA
   catalysed by: lactyl-CoA dehydratase (LcdA, LcdB) (needs or is activated by ATP, FMN, riboflavin, Mg2+, an iron-sulfur cluster) (inhibited by azide, hydroxylamine, 2,4-dinitrophenol, arsenate)
2. acryloyl-CoA + H+ + NADH => NAD+ + propanoyl-CoA
   catalysed by: acryloyl-CoA reductase (AcrC, AcrB, AcrA)
3. propanoyl-CoA + (R)-lactate <=> propanoate + (R)-lactoyl-CoA
   catalysed by: Pct
4. propanoyl-CoA + acetate <=> acetyl-CoA + propanoate
   catalysed by: Pct
